Type: protein
Organism: Homo sapiens

Curated causal relations that act on it:
- AKT (protein family: AKT1, AKT2, AKT3) up-regulates the activity of [this protein] by phosphorylation at Ser1194 (GQRSRLAsMLDSDTE).
  Evidence (PMID 23462102): Akt and PP2A reciprocally regulate the guanine nucleotide exchange factor [this protein] to control axon growth of sensory neurons At later developmental stages, the abundance of the kinase Akt increased, resulting in the binding of Akt to [this protein] and the phosphorylation of [this protein] at Ser(1194).   In dorsal root ganglion neurons from mice lacking [this protein], reintroduction of [this protein] with a nonphosphorylatable S1194A mutation rescued axon extension but not branch number, whereas reintroduction of [this protein] with a phosphomimetic S1194E mutation resulted in premature branching
- AKT1 (RAC-alpha serine/threonine-protein kinase) up-regulates the activity of [this protein] by phosphorylation at Ser1194 (GQRSRLAsMLDSDTE).
  Evidence (PMID 23462102): Akt and PP2A reciprocally regulate the guanine nucleotide exchange factor [this protein] to control axon growth of sensory neurons At later developmental stages, the abundance of the kinase Akt increased, resulting in the binding of Akt to [this protein] and the phosphorylation of [this protein] at Ser(1194).   In dorsal root ganglion neurons from mice lacking [this protein], reintroduction of [this protein] with a nonphosphorylatable S1194A mutation rescued axon extension but not branch number, whereas reintroduction of [this protein] with a phosphomimetic S1194E mutation resulted in premature branching
- PP2CA_R1A_R2A (complex: PPP2R1A, PPP2R2A, PPP2CA) down-regulates the activity of [this protein] by phosphorylation at Ser1194 (GQRSRLAsMLDSDTE).
  Evidence (PMID 23462102): Akt and PP2A reciprocally regulate the guanine nucleotide exchange factor [this protein] to control axon growth of sensory neurons At later developmental stages, the abundance of the kinase Akt increased, resulting in the binding of Akt to [this protein] and the phosphorylation of [this protein] at Ser(1194).   In dorsal root ganglion neurons from mice lacking [this protein], reintroduction of [this protein] with a nonphosphorylatable S1194A mutation rescued axon extension but not branch number, whereas reintroduction of [this protein] with a phosphomimetic S1194E mutation resulted in premature branching
- PPP2CA (Serine/threonine-protein phosphatase 2A catalytic subunit alpha isoform) down-regulates the activity of [this protein] by phosphorylation at Ser1194 (GQRSRLAsMLDSDTE).
  Evidence (PMID 23462102): Akt and PP2A reciprocally regulate the guanine nucleotide exchange factor [this protein] to control axon growth of sensory neurons At later developmental stages, the abundance of the kinase Akt increased, resulting in the binding of Akt to [this protein] and the phosphorylation of [this protein] at Ser(1194).   In dorsal root ganglion neurons from mice lacking [this protein], reintroduction of [this protein] with a nonphosphorylatable S1194A mutation rescued axon extension but not branch number, whereas reintroduction of [this protein] with a phosphomimetic S1194E mutation resulted in premature branching

Regulated entity: DOCK6
Identifier: Q96HP0
Protein name: Dedicator of cytokinesis protein 6